Type: protein
Organism: Homo sapiens

Targets:
- [this protein] represses the expression of CDKN2A by transcriptional regulation. PMID 24623306
- [this protein] represses the expression of CDKN2B by transcriptional regulation. PMID 24623306

Regulator: ZNF304
Identifier: Q9HCX3
Protein name: Zinc finger protein 304